Dihydroorotate dehydrogenase (pyrD, PA3050); also called DHOdehase, DHOD, DHODase, Dihydroorotate oxidase

Organism: Pseudomonas aeruginosa PAO1
Location: Cell membrane; Peripheral membrane protein
General function: Involved in catalytic activity
Specific function: (S)-dihydroorotate + a quinone = orotate + a quinol

Reactions
4,5-Dihydroorotic acid + a ubiquinone => Orotic acid + a ubiquinol
4,5-Dihydroorotic acid + a menaquinone => Orotic acid + a menaquinol

Metabolites
4,5-Dihydroorotic acid; Fumaric acid; Hydroquinone; Menaquinol 8; Orotic acid; Quinone; Succinic acid; Ubiquinol-1; Ubiquinol-8; Ubiquinone-1; Ubiquinone-8

Gene Ontology
Component: cell part; membrane
Function: catalytic activity; dihydroorotate dehydrogenase activity; dihydroorotate oxidase activity; oxidoreductase activity; oxidoreductase activity, acting on the CH-CH group of donors; oxidoreductase activity, acting on the CH-CH group of donors, quinone or related compound as acceptor
Process: 'de novo' pyrimidine base biosynthetic process; cellular aromatic compound metabolic process; cellular metabolic process; cellular nitrogen compound metabolic process; metabolic process; nitrogen compound metabolic process; nucleobase metabolic process; nucleobase, nucleoside and nucleotide metabolic process; nucleobase, nucleoside, nucleotide and nucleic acid metabolic process; nucleoside phosphate metabolic process; nucleotide metabolic process; oxidation reduction; pyrimidine base biosynthetic process; pyrimidine base metabolic process; pyrimidine nucleoside monophosphate biosynthetic process; pyrimidine nucleotide biosynthetic process; pyrimidine nucleotide metabolic process; pyrimidine ribonucleoside monophosphate biosynthetic process; UMP biosynthetic process